Pathway figure: Footprints of microRNAs in Cancer Biology
Paper: Footprints of microRNAs in Cancer Biology. Yaashini Rajasegaran, et al. Biomedicines. 2021 Oct;9(10):1494. PMC8533183, F6
Candidate Homo sapiens genes, from OCR of the figure and alias matching: BMI1, COMMD3-BMI1, CDKN2A, CDKL1, CDKL2, CDKL3, CDKL4, CDKL5, CDK3, CDK4, CDK5, CDK6, CDK7, CDK8, CDK9, CDK10, CDK11A, CDK11B, CDK12, CDK13, CDK14, CDK15, CDK16, CDK17, CDK18, CDK19, CDK20, CDK1, CDK2, E2F1, E2F2, E2F3, E2F4, E2F5, E2F6, E2F7, E2F8, MDM2, TP53, TP63, TP73, CDKN1A, TCEAL1, NSG1, H3P16

Caption: The main regulators of the senescence pathway. Bmi-1: B-cell-specific Moloney murine leukemia virus integration site 1; RB: Retinoblastoma; CDK: Cyclin-dependent kinase; MDM2: Mouse double minute 2 homologue.
